agarose degradation (MetaCyc pathway; reactions matched in BKMS-react)

- beta-agarase (EC 3.2.1.81): agarose + H2O = 2 neoagarooligosaccharides
   note: natural substrates, generic, polymer
   ids: MetaCyc 3.2.1.81-RXN; BRENDA BS404245
- alpha-neoagaro-oligosaccharide hydrolase (EC 3.2.1.159): neoagaro-oligosaccharide + H2O = 3,6-anhydro-alpha-L-galactopyranose + agarobiose + D-galactopyranose
   note: natural substrates, generic, polymer
   ids: MetaCyc 3.2.1.159-RXN
Gene names in square brackets are Swiss-Prot proteins with that EC number.